microRNA: hsa-miR-3185
Species: Homo sapiens
Database: miRTarBase
Content: experimentally tested microRNA to target interactions; genes are those of the organism named

Weak evidence from HITS-CLIP, PMID 19536157 (2):
- HOMEZ (homeobox and leucine zipper encoding)
- WDR41 (WD repeat domain 41)

Weak evidence from HITS-CLIP, PMID 21572407 (1):
- NUDT4 (nudix hydrolase 4)

Weak evidence from HITS-CLIP, PMID 23313552 (4):
- AIFM2 (AIF family member 2, ferroptosis suppressor)
- ATP2A2 (ATPase sarcoplasmic/endoplasmic reticulum Ca2+ transporting 2)
- MINK1 (misshapen like kinase 1)
- TFRC (transferrin receptor)

Weak evidence from HITS-CLIP, PMID 23824327 (9):
- ANKIB1 (ankyrin repeat and IBR domain containing 1)
- BBS9 (Bardet-Biedl syndrome 9)
- C4orf36 (chromosome 4 open reading frame 36)
- CHRDL1 (chordin like 1)
- GPHA2 (glycoprotein hormone subunit alpha 2)
- S1PR2 (sphingosine-1-phosphate receptor 2)
- SERPINB5 (serpin family B member 5)
- TLR6 (toll like receptor 6)
- TMEM216 (transmembrane protein 216)

Weak evidence from HITS-CLIP, PMID 27418678 (3):
PPM1N NCOA1 CDH6

Weak evidence from PAR-CLIP, PMID 20371350 (12):
ARHGEF7, CNGA3, CPE, CYB5R4, DDX21, HIF3A, HNRNPA2B1, HS6ST1, KPNA6, LZIC, PPP3R1, SF1

Weak evidence from PAR-CLIP, PMID 21572407 (24):
ARF6, ASPNAT, CNOT6L, CREBL2, DAD1, DCAF7, DR1, ETV3, LIN7C, LURAP1L, MAP2K4, NCOA4, NFIB, NR1D2, OPHN1, PMAIP1, PPP1R15B, PRDM10, SLC71A2, TRMT9B, TRPM7, TSPYL1, VCAN, ZIC5

Weak evidence from PAR-CLIP, PMID 22012620 (13):
- POLE3 (DNA polymerase epsilon 3, accessory subunit)
- VEGFC (vascular endothelial growth factor C)
- MINDY2 (MINDY lysine 48 deubiquitinase 2)
- SUZ12 (SUZ12 polycomb repressive complex 2 subunit)
- CTC1 (CST telomere replication complex component 1)
- CTHRC1 (collagen triple helix repeat containing 1)
- TAFA3 (TAFA chemokine like family member 3)
- THUMPD3 (THUMP domain 3 tRNA guanosine methyltransferase)
- UBE2W (ubiquitin conjugating enzyme E2 W)
- PFKFB3 (6-phosphofructo-2-kinase/fructose-2,6-biphosphatase 3)
- LRIG3 (leucine rich repeats and immunoglobulin like domains 3)
- HEMK1 (HemK methyltransferase 1, mitochondrial release factors N(5)-glutamine)
- HGFAC (HGF activator)

Weak evidence from PAR-CLIP, PMID 22100165 (20):
CPSF2, SLC44A1, ARL10, DNAJC10, AKAP11, NEK7, ZNF256, PSMA5, NDNF, CLCN3, TNFAIP3, PGK1, AKR7A2, FEM1C, GOLGA6L4, SEMA5A, COX11P1, GPR35, GOLGA6L10, MOG

Weak evidence from PAR-CLIP, PMID 22291592 (3):
APLP2, COQ10B, TMED7

Weak evidence from PAR-CLIP, PMID 23446348 (10):
- ZNF12 (zinc finger protein 12)
- NELL2 (neural EGFL like 2)
- KHSRP (KH-type splicing regulatory protein)
- TUBB8 (tubulin beta 8 class VIII)
- FYRD1 (FYRN and FYRC domains INO80 complex interactor 1)
- GLUL (glutamate-ammonia ligase)
- ARHGAP42 (Rho GTPase activating protein 42)
- STK4 (serine/threonine kinase 4)
- RIMS3 (regulating synaptic membrane exocytosis 3)
- RAB1A (RAB1A, member RAS oncogene family)

Weak evidence from PAR-CLIP, PMID 23592263 (47):
AHCYL2, ALG9, BUB3, C20orf96, CCDC117, CHST11, COL4A1, CTNND1, CYP4A11, CYP4A22, DCAF15, DDT, DYRK3, EMP1, ERH, EXT2, FBLN5, FHIP2A, FOXC1, FXR1, GATA6, HOXA3, HSPA4, JUND, KDM5B,
LRRC58, MPRIP, NEGR1, OTUB1, PACSIN1, PANK1, PTGFRN, REG4, RNF121, SALL2, SAP18, SMARCD1, STX11, TAGLN2, TIMM22, TLR5, TM9SF1, UCHL5, VCP, WIZ, WRN, ZDHHC20

Weak evidence from PAR-CLIP, PMID 24398324 (6):
CANX, ZFP36L1, MSANTD2, EEF2, PHLDA3, RNF185

Weak evidence from PAR-CLIP, PMID 26701625 (11):
ADGRF2P ANKRD52 CALM3 GLO1 ITPRID2 RAB1B SATB2 SEC22C SRF TPD52L2 YARS1

Weak evidence from PAR-CLIP, PMID 27292025 (1):
- MSN (moesin)
